Tas2r123 (MGI:MGI:2681264)
GO-CAM causal activity model. Organism: Mus musculus.

Annotated activities:
- Tas2r123 acts causally upstream of or within detection of chemical stimulus involved in sensory perception of bitter taste [author statement supported by traceable reference: PMID 11854532]